ascorbate glutathione cycle

Source: MetaCyc pathway diagram

Identifier: PWY-2261

Processes:
1. 2 monodehydroascorbate radical + NADPH + H+ => 2 L-ascorbate + NADP+ + H+
   catalysed by: NADPH thioredoxin reductase (needs or is activated by L-selenocysteine) (inhibited by aurothioglucose); monodehydroascorbate reductase (inhibited by 5,5'-dithio-bis-2-nitrobenzoate, p-chloromercuribenzoate); monodehydroascorbate reductase [cytoplasm] (needs or is activated by FAD [cytoplasm]) (inhibited by dicoumarol [cytoplasm])
2. hydrogen peroxide + 2 L-ascorbate + 2 H+ => 2 H2O + 2 monodehydroascorbate radical
   catalysed by: ascorbate peroxidase [mitochondrion] (inhibited by mersalyl acid [mitochondrion], p-hydroxymercuribenzoate [mitochondrion]); L-ascorbate peroxidase (glyoxysomal) [glyoxysome]; L-ascorbate peroxidase (stromal) [chloroplast]; L-ascorbate peroxidase (cytosolic) [cytoplasm]; L-ascorbate peroxidase (thylakoid) [chloroplast thylakoid]; ascorbate peroxidase [cytoplasm] (inhibited by azide [cytoplasm], hydrogen cyanide [cytoplasm])
3. 2 monodehydroascorbate radical => H+ + L-ascorbate + L-dehydro-ascorbate
4. 2 glutathione + L-dehydro-ascorbate => H+ + L-ascorbate + GSSG
   catalysed by: TTASE; glutathione transferase, Ω class; dehydroascorbate reductase (inhibited by (indol-3-yl)acetate); dehydroascorbate reductase [chloroplast] (inhibited by (indol-3-yl)acetate [chloroplast]); PDI
